Reaction: GMP + alpha-D-mannose 1-phosphate + 2 H(+) = GDP-alpha-D-mannose + H2O
Mass and charge balanced.

The same reaction in each source database:
- BiGG: GMP C10H12N5O8P + 2 H+ + D-Mannose 1-phosphate = GDP-D-mannose + H2O H2O
- KEGG: GDP-mannose + H2O <=> GMP + D-Mannose 1-phosphate
- MetaCyc: GDP-alpha-D-mannose + H2O => 2 H+ + GMP + alpha-D-mannose 1-phosphate
- Rhea: GDP-alpha-D-mannose + H2O = alpha-D-mannose 1-phosphate + GMP + 2 H(+)
- ModelSEED: H2O + GDP-mannose = 2 H+ + GMP + D-Mannose1-phosphate

Names: GDP-mannose phyrophosphatase; GDP-mannose mannophosphohydrolase; GDPmannose sugarphosphohydrolase; R00881; ADP-sugar diphosphatase
EC numbers: 3.6.1; 3.6.1.-; 3.6.1.21 (ADP-sugar diphosphatase)
Source identifiers: BiGG GDPMNP, KEGG R00881, MetaCyc RXN0-5108, Rhea 27978, ModelSEED rxn00639
MetaNetX MNXR144981
